Text mining of the figure suggests these Homo sapiens genes: ATP8A2, WDTC1, G6PC1, G6PC2, G6PC3, BGN, GPI, PGPEP1, PFKM, RASA1, RGS6, GFER, GAPDH, GAPDHP44, VCAN, PAEP, PREP, PTPN22, PDP1, DLAT, DLD, PDHA1, PDHA2, PDHB, PDHX, LDHA, LDHB, LDHC, PC, GPT, LCT

Caption: A. Glycolysis and associated carbon fates.G6P: glucose-6-phosphate; F6P fructose-6-phosphate; F1,6BP fructose-1,6-bisphosphate; GAP glyceraldehyde-3-phosphate; DHAP dihydroxyacetone phosphate; 1,3bisPG 1,3-bisphosphoglycerate; 2PGA 2-phosphogycerate; PEP phosphoenolpyruvate; Pyr pyruvate; OAA oxaloacetate; AcCoA acetyl CoA; Lac lactate; Ru5P ribose-5-phosphate; HK hexokinase; G6Pase glucose-6-phosphatase; PGI phosphoglucose isomerase; PFK1 phosphofructokinase 1; FBPase fructose 1,6 bisphosphatase; ALD aldolase; GAPDH glyceraldehyde-3-phosphate dehydrogenase; PGK phosphoglycerate kinase; PGM phosphoglycerate mutase; ENO enolase; PK pyruvate kinase; LDH lactate dehydrogenase; ALT alanine transaminase; PC pyruvate carboxylase; PDH pyruvate dehydrogenase; PPPox oxidative branch of the pentose phosphate pathway; PPPnx non-oxidative branch of the pentose phosphate pathwayB. Krebs Cycle, anapleurosis and amino acid catabolism Citrate (via ATP dependent citrate lyase), αKG (α–ketoglutarate) and OAA are respectively anabolic precursors for fatty acid, protein, and nucleotide biosynthesis. Replenishment of the Krebs cycle carbon is achieved via glutaminolysis, pyruvate carboxylation or amino acid oxidation. After transamination, the carbon skeletons of the amino acids enter the Krebs cycle at different points. Those in red are glucogenic, i.e. capable of producing PEP from OAA via PEPCK activity GDH glutamate dehydrogenase; AST aspartate aminotransferase; ME malic enzyme.
Paper: Preclinical models for interrogating drug action in human cancers using Stable Isotope Resolved Metabolomics (SIRM). Andrew N. Lane, et al. Metabolomics. 2016 Jul;12(7):118. PMC4968890, F1a
Pathway figure: Preclinical models for interrogating drug action in human cancers using Stable Isotope Resolved Metabolomics (SIRM)
